Serpinb9f (MGI:MGI:894671)
Organism: Mus musculus
Type: Gene Ontology causal activity model

Annotated activities:
- Serpinb9f acts causally upstream of or within hematopoietic progenitor cell differentiation [mutant phenotype: PMID 24029230]